Complex: Dehydrodolichyl diphosphate synthase complex variant RER2
Organism: Saccharomyces cerevisiae S288C
Complex Portal accession: CPX-162

One of two complexes involved in dolichol synthesis. An essential part of the dolichol monophosphate biosynthetic machinery; creates dehydrodolichyl diphosphate (Dedol-PP), a precursor of dolichol, by adding multiple isopentenyl pyrophosphates (IPP) to farnesyl pyrophosphate (FPP). Predominate product is 16 IPP units.

Gene Ontology: dehydrodolichyl diphosphate synthase complex (GO:1904423); dehydrodolichyl diphosphate synthase activity (GO:0045547); dolichyl monophosphate biosynthetic process (GO:0043048)

Components:
RER2 (Dehydrodolichyl diphosphate synthase complex subunit RER2, UniProt P35196)
NUS1 (Dehydrodolichyl diphosphate synthase complex subunit NUS1, UniProt Q12063)

Evidence: biological system reconstruction evidence based on inference from background scientific knowledge used in manual assertion (ECO:0005547)
References: PMID 31178134, PMID 25066056